Organism: Mus musculus
Source: miRTarBase
Content: experimentally tested microRNA to target interactions; genes are those of the organism named

Weak evidence from HITS-CLIP, PMID 19536157 (1):
Dzank1

Weak evidence from HITS-CLIP, PMID 21258322 (1):
Rab27a

Weak evidence from HITS-CLIP, PMID 23142080 (4):
- Camk4 (calcium/calmodulin-dependent protein kinase IV)
- Edil3 (EGF-like repeats and discoidin I-like domains 3)
- Hecw1 (HECT, C2 and WW domain containing E3 ubiquitin protein ligase 1)
- Wdr76 (WD repeat domain 76)

Weak evidence from HITS-CLIP, PMID 23597149 (1):
Iffo2

Weak evidence from HITS-CLIP, PMID 25083871 (4):
- Armc1 (armadillo repeat containing 1)
- Bpifc (BPI fold containing family C)
- Ccdc85a (coiled-coil domain containing 85A)
- Trp63 (transformation related protein 63)

microRNA: mmu-miR-1191a
